Pathway: L-histidine degradation into L-glutamate
Organism: Caenorhabditis elegans

Class: Amino-acid degradation

Sub-pathway: N-formimidoyl-L-glutamate from L-histidine
Step 1 of 3: Histidine ammonia-lyase, gene haly-1, UniProt Q20502, EC 4.3.1.3
  L-histidine = trans-urocanate + NH4(+) [RHEA:21232]
  Evidence for the pathway: by similarity
Step 2 of 3: Probable urocanate hydratase, gene uroc-1, UniProt Q9NAE2, EC 4.2.1.49
  4-imidazolone-5-propanoate = trans-urocanate + H2O [RHEA:13101]
  Cofactors: NAD(+)
  Function: Catalyzes the conversion of urocanate to 4-imidazolone-5-propionate.
  Evidence for the pathway: by similarity
Step 3 of 3: Probable imidazolonepropionase amdh-1, gene amdh-1, UniProt Q22419, EC 3.5.2.7
  4-imidazolone-5-propanoate + H2O = N-formimidoyl-L-glutamate [RHEA:23660] PMID:35784796
  Cofactors: Fe(3+)
  Evidence for the pathway: curator inference (PMID:35784796)
